Reaction: N-acetyl-2,7-anhydro-alpha-neuraminate + Alcohols = an N-acetyl-alpha-D-neuraminate glycoside
Not balanced or not checked.
Compounds:
- N-acetyl-2,7-anhydro-alpha-neuraminate (MNXM1104655; chebi:229228), C11H16NO8, charge -1, SMILES CC(=O)N[C@H]1[C@H]2O[C@@](C(=O)[O-])(C[C@@H]1O)O[C@@H]2[C@H](O)CO
- Alcohols (MNXM491162; seedM:cpd22318), HO*, charge 0, SMILES [*]O[H]
- an N-acetyl-alpha-D-neuraminate glycoside (MNXM19668; metacycM:N-ACETYLNEURAMINATE-GLYCOSIDES), C11H17NO9*, charge -1, SMILES [*]O[C@]1(C(=O)[O-])C[C@H](O)[C@@H](NC(C)=O)[C@H]([C@H](O)[C@H](O)CO)O1

The same reaction in each source database:
- ModelSEED: N-ACETYLNEURAMINATE-GLYCOSIDES = 2,7-Anhydro-alpha-N-acetylneuraminic acid + Alcohols

Names: anhydrosialidase
EC numbers: 4.2.2.15 (anhydrosialidase)
Source identifiers: ModelSEED rxn46938
MetaNetX MNXR187167
